Thermodynamics of the reactions of homocysteine S-methyltransferase (EC 2.1.1.10), NIST TECRDB

S-adenosyl-L-methionine(aq) + L-homocysteine(aq) = S-adenosyl-L-homocysteine(aq) + L-methionine(aq)
  Mudd S.H.; Klee W.A.; Ross P.D.; Biochemistry; 5 1653 (1966). Method: calorimetry. Buffer: phosphate (0.034 mol dm-3).
  - ΔH -65.3 kJ/mol, T 297.15 K, pH 7.07